Androgen receptor agonism leading to long anogenital distance (AGD) in female offspring
Adverse outcome pathway 547, AOP-Wiki

Abstract:
The purpose of developing this AOP was to establish a framework for identifying endocrine disruptors based on the measurement of anogenital distance (AGD) in female rodents. AGD is defined as the distance between the anus and the external genitalia. In both rodents and humans, female AGD is approximately half the length of male AGD (Liu et al., 2014; Salazar-Martinez et al., 2004; Schwartz et al., 2019; Sharpe, 2020; Thankamony et al., 2016; Wise, 2024). This difference reflects androgen-dependent regulation of perineal growth during fetal development in males, whereas in females, the absence of androgens limits this growth (Ipulan et al., 2016; Schwartz et al., 2019; Sharpe, 2020; Welsh et al., 2008).
AGD is considered an apical endpoint and is included in OECD test guidelines TG414, TG416, TG421, TG422 and TG443 (OECD, 2001; OECD, 2018; OECD, 2025a; OECD, 2025b; OECD, 2025c). According to ECHA/EFSA guidance for identifying endocrine disruptors, AGD is classified as an EATS-mediated parameter and is used in the identification of endocrine disruptors (ECHA/EFSA, 2018).
The molecular initiating event (MIE) for this AOP is androgen receptor (AR) agonism, meaning the binding of a compound to the AR that activates the receptor. This leads to the first key event (KE): increased AR activation in tissues and organs in vivo, including the perineum. During fetal development in females, increased AR activation in the perineum results in increased AGD considered an adverse outcome (AO).
The overall weight of evidence supporting this AOP is high. Biological plausibility for both key event relationships (KERs) is strong, as androgen receptor mechanisms and androgenic effects on AGD are well established. Empirical evidence for the KERs is based on studies showing that AR agonists increase female AGD in prenatal rat studies.
This AOP is applicable for identifying androgenic endocrine disruptors.

Events in order:
1. Molecular initiating event: Agonism, Androgen receptor [molecular level]
2. Key event: Androgen receptor activation, increased [tissue level]
3. Adverse outcome: Anogenital distance (AGD), increased [tissue level]

Causal links:
- Agonism, Androgen receptor leads to Androgen receptor activation, increased (adjacent, evidence high, quantitative understanding low)
- Androgen receptor activation, increased leads to Anogenital distance (AGD), increased (adjacent, evidence high, quantitative understanding low)

Prototypical stressors: 17-Methyltestosterone (CAS 58-18-4); Testosterone propionate (CAS 57-85-2); 17beta-Trenbolone (CAS 10161-33-8)

Taxa (evidence): rat (high), human (low)
Life stages: Fetal (high)
Sex: Female (high)

Background:
This AOP was developed as part of the European Food Safety Authority (EFSA) project (Grant Agreement No. GP/EFSA/PREV/2022/01) aimed at creating AOPs for endocrine disruptors. The purpose of this AOP is to provide a framework for identifying endocrine disruptors associated with increased AGD in female rodent offspring. Other AOPs within the project address shortened AGD in males (AOPs 305, 306, and 307).
The molecular initiating event (MIE25: Agonism, Androgen receptor) and key event (KE2274: Androgen receptor activation, increased) described in this AOP can serve as a foundation for developing additional AOPs related to adverse outcomes resulting from androgen receptor agonism.
Furthermore, this AOP can be expanded into an AOP network by incorporating pathways such as “Increased testosterone levels leading to long anogenital distance in female offspring” and “Increased dihydrotestosterone levels leading to long anogenital distance in female offspring.” These can be developed using the key events (KE2272, KE2273) and key event relationships (KER3380, KER3381) established in the EFSA-funded project.
A shortened AGD is recognized as a sensitive marker of reduced AR activity during the masculinization programming window in the male, whereas in the female a longer AGD is a marker of increased AR activity and masculinization of the female fetus in this period.

Development strategy:
This AOP was developed in two steps.
First, an upstream AOP network for “increased androgen activity” was constructed. The AOP-Wiki was screened to identify existing key events (KEs) related to increased androgen activity by searching KE and KER pages for the terms androgen, testosterone, dihydrotestosterone, and DHT. Two relevant KEs were identified, but no relevant KERs. KE25 was updated, while KE286 required no revision. All other KEs and KERs were newly developed following the methodology outlined in the AOP Developers’ Handbook (version 2.7): KE2272, KE2273, KE2274, KER3378, KER3379, KER3380, and KER3381.
The network reflects processes widely regarded as canonical, and evidence was primarily drawn from review articles and book chapters identified through searches in PubMed and library catalogues. For the current AOP, the following KEs from the upstream network were used: KE25, KE2274, and KER3378. The remaining KEs and KERs could be used to expand the current AOP into an AOP network as described above.
In the second step, KE2365 and KER3628 were developed.
Evidence for KE2365 was drawn mainly from review articles identified through PubMed searches. A systematic weight-of-evidence approach was applied to collect, evaluate, extract, and integrate evidence for KER3628, as detailed on its dedicated page. Briefly, a scoping literature search was first conducted in PubMed to identify relevant model substances. Based on these findings, a targeted search was performed in PubMed and Web of Science using terms related to the model substances and AGD.
Study reliability for included publications was assessed using the Science in Risk Assessment and Policy (SciRAP) tools for in vivo studies (http://www.scirap.org), and overall confidence in the evidence for each model substance was categorized.
The AOP includes three KEs: the MIE, the AO, and one intermediate KE.
These were selected to capture the main steps in the pathway from AR agonism to increased AGD. Additional KEs could be added, such as KE286 (Altered transcription of genes by the AR) and a KE describing androgen regulation of perineal growth, which likely involves androgen-mediated development of the levator ani and bulbocavernosus (LABC) muscle complex in the perineum. However, sufficient empirical evidence for these related KERs is currently lacking.

Evidence for chemical initiation (Agonism, Androgen receptor):
Characterization of chemical properties: Androgen receptor binding chemicals can be grouped into two broad structural domains, steroidal and non-steroidal (Yin et al. 2003). Steroidal androgens consist primarily of testosterone and its derivatives (Yin et al. 2003). Many of the non-steroidal AR binding chemicals studied are derivatives of well known non-steroidal AR antagonists like bicalutamide, hydroxyflutamide, and nilutamide (Yin et al. 2003). Nonetheless, a number of QSARs and SARs that consider AR binding of both these pharmaceutical agents as well as environmental chemicals have been developed (Waller et al. 1996; Serafimova et al. 2002; Todorov et al. 2011; Hong et al. 2003; Bohl et al. 2004). However, it has been shown that very minor structural differences can dramatically impact function as either an agonist or antagonist (Yin et al. 2003; Bohl et al. 2004; Norris et al. 2009), making it difficult at present to predict agonist versus antagonist activity based on chemical structure alone.
In vivo considerations: A variety of steroidal androgens can be converted to estrogens in vitro through the action of cytochrome P450 19 (aromatase). Structures subject to aromatization may behave in vivo as estrogens despite exhibiting potent androgen receptor agonism in vitro.

Regulatory relevance (Anogenital distance (AGD), increased):
Measuring the AGD is mandatory in OECD test guidelines used to test for developmental and reproductive toxicity of chemicals. Guidelines include ‘TG 443 extended one-generation study’ (OECD, 2025a), ‘TG 421/422 reproductive toxicity screening studies’ (OECD, 2025b) and ‘TG 414 developmental toxicity study’ (OECD, 2018). However, there is a huge challenge in interpreting a longer AGD in females.

Domain of applicability:
Life stage applicability
The life stage applicability domain for this AOP is fetal. Although AR activation occurs during fetal development, puberty, and adulthood, the regulation of AGD growth is specifically controlled by androgens during the masculinization programming window, which takes place in fetal development (Dalton & Gao, 2010; Luetjens & Weinbauer, 2012; Naamneh Elzenaty et al., 2022; Sutinen et al., 2017; Welsh et al., 2008).
Taxonomic applicability
The biologically plausible taxonomic applicability domain for this AOP is mammals, as fetal masculinization is regulated by androgens across all mammalian species (Welsh et al., 2014). The empirical taxonomic applicability domain is rat and human, supported by prenatal studies in rat demonstrating that androgen receptor activation leads to a measurable increase in female offspring AGD (Armoskus et al., 2014; Guerra et al., 2014; Hotchkiss et al., 2007; Sathishkumar et al., 2011; Welsh et al., 2009; Wilson et al., 2002; Wolf et al., 2002; Wolf et al., 2004) and epidemiological studies suggesting that elevated androgen levels in women are associated with increased AGD (Mira-Escolano et al., 2014; Pan et al., 2021; Zamani et al., 2023).
Sex applicability
The sex applicability domain for this AOP is females, supported by studies showing effects of androgen activation on female AGD (Armoskus et al., 2014; Guerra et al., 2014; Hotchkiss et al., 2007; Mira-Escolano et al., 2014; Pan et al., 2021; Sathishkumar et al., 2011; Welsh et al., 2009; Wilson et al., 2002; Wolf et al., 2002; Wolf et al., 2004; Zamani et al., 2023).

Essentiality of the key events:
KE | Evidence | Level of evidence
MIE25 | Direct evidence on effect on KE2274: Studies in AR knockout mice demonstrate that AR is essential for mediating effects on the reproductive system by AR activation (De Gendt et al., 2004; Holdcraft & Braun, 2004; Matsumoto et al., 2003; Notini et al., 2005; Yeh et al., 2002). AR antagonists flutamide, procymidone and vinclozolin inhibit AR activity in vivo as shown in the OECD test guideline Hershberger assay (Browne et al., 2018). Direct evidence on effect on AO2365: Studies in AR knockout mice demonstrate that AR is essential for a longer AGD, as male AR knockout mice exhibit AGD lengths comparable to female wild-type mice (Yeh et al., 2002, Sato et al., 2004). It should be noted AGD in male mice was studied but the AO2365 is in females. Prenatal exposure to the AR antagonists flutamide, procymidone and vinclozolin results in shorter AGD in rat studies (Casto et al., 2003; Foster & Harris, 2005; Fussell et al., 2015; Goto et al., 2004; Gray et al., 1994; Hass et al., 2007; Hass et al., 2012; Inawaka et al., 2010; Kita et al., 2016; Ostby et al., 1999; McIntyre et al., 2001; Shimamura et al., 2002; Wolf et al., 2000; Yamasaki et al., 2005). It should be noted AGD in male rats was studied but the AO2365 is in females. | High. There is direct evidence from knockout and antagonist studies. There are no inconsistencies identified but it should be noted that the effect on AGD was studied in male animals.
KE2274 | Direct evidence on effect on AO2365: Studies in AR knockout mice demonstrate that AR activity is essential for a longer AGD, as male AR knockout mice exhibit AGD lengths comparable to female wild-type mice (Yeh et al., 2002, Sato et al., 2004). It should be noted AGD in male mice was studied but the AO2365 is in females. Prenatal exposure to the AR antagonists flutamide, procymidone and vinclozolin results in reduced AGD in rat studies (Casto et al., 2003; Foster & Harris, 2005; Fussell et al., 2015; Goto et al., 2004; Gray et al., 1994; Hass et al., 2007; Hass et al., 2012; Inawaka et al., 2010; Kita et al., 2016; Ostby et al., 1999; McIntyre et al., 2001; Shimamura et al., 2002; Wolf et al., 2000; Yamasaki et al., 2005). It should be noted AGD in male rats was studied but the AO2365 is in females. | High. There is direct evidence from knockout and antagonist studies. There are no inconsistencies identified, but it should be noted that the effect on AGD was studied in male animals.

Weight of evidence:
Assessment of biological plausibility
KER | Assessment
KER 3378: Agonism, Androgen receptor leads to Androgen receptor activation, increased | The biological plausibility of the KER is High. It is a generally recognised process, canonical knowledge, that binding of agonists to AR leads to increased AR activation in vivo (Dalton & Gao, 2010; Luetjens & Weinbauer, 2012; Naamneh Elzenaty et al., 2022; Sutinen et al., 2017).
KER 3628: Androgen receptor activation, increased leads to AGD, increased | The biological plausibility of the KER is High. It is a well-documented by numerous studies in rats that AR activation drives the fetal masculinization process, including the growth of the perineum, which can be measured as AGD (Liu et al., 2014; Salazar-Martinez et al, 2004; Schwartz et al., 2019; Sharpe, 2020; Thankamony et al., 2016; Welsh et al., 2008; Wise, 2024). This is supported by epidemiological studies (Mira-Escolano et al., 2014; Pan et al., 2021; Zamani et al., 2023).
Assessment of empirical evidence
KER | Assessment
KER 3378: Agonism, Androgen receptor leads to Androgen receptor activation, increased | The empirical support for the KER is High. AR agonists such as testosterone propionate, methyl testosterone and trenbolone have been identified as agonists in the US EPA Androgen receptor pathway model, which integrates in vitro assays for receptor binding, coregulator recruitment and transactivation. These stressors have also been shown to increase androgen activity in Hershberger assay and other in vivo assays (Kleinstreuer et al., 2018; Browne et al., 2018). Assessing dose and temporal concordance for this KER is challenging because the upstream KE is measured in vitro, whereas the downstream KE reflects on increased in vivo activation. There are no available data on incidence concordance.
KER 3628: Androgen receptor activation, increased leads to AGD, increased | The empirical support for the KER is High. The empirical evidence is based on four model substances: methyl testosterone, testosterone, testosterone propionate and trenbolone. These substances bind AR and act as AR agonists, as demonstrated in in vitro studies (Kleinstreuer et al., 2018; Judson et al., 2020) and androgen activity in in vivo Hershberger assays (Browne et al., 2018). Prenatal exposure to these substances in rat studies has been shown to increase AGD in female offspring, as reported in multiple studies (Armoskus et al., 2014; Guerra et al., 2014; Hotchkiss et al., 2007; Juarez et al., 1995; Kawashima et al., 1975; McCoy et al., 1992; Rhees et al., 1997; Tehrani et al., 2014; Welsh et al., 2009; Wilson et al., 2002; Wolf et al., 2002; Wolf et al., 2004; Wu et al., 2010) Assessing dose and temporal concordance for this KER is challenging because the upstream KE is measured in vitro, whereas the downstream KE is assessed in vivo. The upstream KE, increased AR activation, is expected to occur rapidly, within minutes to hours after exposure to the substance (Naamneh Elzenaty et al., 2022; Sutinen et al., 2017). In the prenatal in vivo studies, the exposure occurred during GD15–19, with AGD measured in female offspring between GD21 and PND30. No evidence is currently available to assess incidence concordance for this KER.

Known modulating factors:
No known modulating factors have been identified for this AOP.
Modulating Factor (MF) | Influence or Outcome | KER(s) involved
| |

Quantitative considerations:
The level of quantitative understanding of the AOP is low. No specific evidence has been identified for response-response relationships for the KERs or for the presence of feedforward or feedback loops. There is some understanding of the time-scale. Agonism of the AR leads rapidly to increased AR activity in vivo. Effects on activation of the receptor on cellular function can be seen after minutes to hours (Naamneh Elzenaty et al., 2022; Sutinen et al., 2017). In prenatal in vivo studies, exposure to a substance that activates AR for five to six days during the masculinization window (around GD16-20 in rats) can result in increased AGD at PND2 (Hotchkiss et al., 2007; Wilson et al., 2002; Wolf et al., 2004).

Potential applications:
AGD is considered an apical endpoint and is included in OECD test guidelines TG414, TG416, TG421, TG422, and TG443 (OECD, 2001; OECD, 2018; OECD, 2025a; OECD, 2025b; OECD, 2025c). According to ECHA/EFSA guidance for identifying endocrine disruptors, AGD is classified as an EATS-mediated parameter and is used in the identification of endocrine-disrupting substances (ECHA/EFSA, 2018).
This AOP supports the regulatory use of increased AGD in female rodents as an indicator of endocrine disruption, specifically to identify androgenic endocrine disruptors.

References:
Armoskus, C., Mota, T., Moreira, D., & Tsai, H.-W. (2014). Effects of Prenatal Testosterone Exposure on Sexually Dimorphic Gene Expression in the Neonatal Mouse Cortex and Hippocampus. Journal of Steroids & Hormonal Science, 5(3), 1000139.
Browne, P., Kleinstreuer, N. C., Ceger, P., Deisenroth, C., Baker, N., Markey, K., Thomas, R. S., Judson, R. J., & Casey, W. (2018). Development of a curated Hershberger database. Reproductive Toxicology, 81, 259–271. https://doi.org/10.1016/j.reprotox.2018.08.016
Casto, J., Ward, O., & Bartke, A. (2003). Play, copulation, anatomy, and testosterone in gonadally intact male rats prenatally exposed to flutamide. Physiology & Behavior, 79(4), 633–641. https://doi.org/10.1016/S0031-9384(03)00120-3
Dalton, J. T., & Gao, W. (2010). Androgen Receptor. In C. M. Bunce & M. J. Campbell (Eds), Nuclear Receptors (pp. 143–182). Springer Netherlands. https://doi.org/10.1007/978-90-481-3303-1_6
De Gendt, K., Swinnen, J. V., Saunders, P. T. K., Schoonjans, L., Dewerchin, M., Devos, A., Tan, K., Atanassova, N., Claessens, F., Lécureuil, C., Heyns, W., Carmeliet, P., Guillou, F., Sharpe, R. M., & Verhoeven, G. (2004). A Sertoli cell-selective knockout of the androgen receptor causes spermatogenic arrest in meiosis. Proceedings of the National Academy of Sciences, 101(5), 1327–1332. https://doi.org/10.1073/pnas.0308114100
European Chemical Agency (ECHA) and European Food Safety Authority (EFSA) with the technical support of the Joint Research Centre (JRC), Andersson, N., Arena, M., Auteri, D., Barmaz, S., Grignard, E., Kienzler, A., Lepper, P., Lostia, A. M., Munn, S., Parra Morte, J. M., Pellizzato, F., Tarazona, J., Terron, A., & Van der Linden, S. (2018). Guidance for the identification of endocrine disruptors in the context of Regulations (EU) No 528/2012 and (EC) No 1107/2009. EFSA Journal, 16(6). https://doi.org/10.2903/j.efsa.2018.5311
Foster PM & Harris MW. (2005). Changes in androgen-mediated reproductive development in male rat offspring following exposure to a single oral dose of flutamide at different gestational ages. Toxicological Sciences : An Official Journal of the Society of Toxicology, 85(2), 1024–1032. https://doi.org/10.1093/toxsci/kfi159
Fussell KC, Schneider S, Buesen R, Groeters S, Strauss V, Melching-Kollmuss S, & van Ravenzwaay B. (2015). Investigations of putative reproductive toxicity of low-dose exposures to flutamide in Wistar rats. Archives of Toxicology, 89(12), 2385–2402. https://doi.org/10.1007/s00204-015-1622-6
Goto K, Koizumi K, Takaori H, Fujii Y, Furuyama Y, Saika O, Suzuki H, Saito K, & Suzuki K. (2004). Effects of flutamide on sex maturation and behavior of offspring born to female rats treated during late pregnancy. The Journal of Toxicological Sciences, 29(5), 517–534. https://doi.org/10.2131/jts.29.517
Gray LE Jr, Ostby JS, & Kelce WR. (1994). Developmental effects of an environmental antiandrogen: The fungicide vinclozolin alters sex differentiation of the male rat. Toxicology and Applied Pharmacology, 129(1), 46–52. https://doi.org/10.1006/taap.1994.1227
Guerra, M., Silva, R., Luchiari, H., Sanabria, M., & Kempinas, W. (2014). Perinatal Androgenic Exposure and Reproductive Health Effects Female Rat Offspring. Journal of Toxicology and Environmental Health-Part A-Current Issues, 77(7), 375–389. https://doi.org/10.1080/15287394.2013.874881
Hass, U., Boberg, J., Christiansen, S., Jacobsen, P. R., Vinggaard, A. M., Taxvig, C., Poulsen, M. E., Herrmann, S. S., Jensen, B. H., Petersen, A., Clemmensen, L. H., & Axelstad, M. (2012). Adverse effects on sexual development in rat offspring after low dose exposure to a mixture of endocrine disrupting pesticides. Reproductive Toxicology, 34(2), 261–274. https://doi.org/10.1016/j.reprotox.2012.05.090
Hass U, Scholze M, Christiansen S, Dalgaard M, Vinggaard AM, Axelstad M, Metzdorff SB, & Kortenkamp A. (2007). Combined exposure to anti-androgens exacerbates disruption of sexual differentiation in the rat. Environmental Health Perspectives, 115, 122–128. https://doi.org/10.1289/ehp.9360
Holdcraft, R. W., & Braun, R. E. (2004). Androgen receptor function is required in Sertoli cells for the terminal differentiation of haploid spermatids. Development, 131(2), 459–467. https://doi.org/10.1242/dev.00957
Hotchkiss, A. K., Lambright, C. S., Ostby, J. S., Parks-Saldutti, L., Vandenbergh, J. G., & Gray, L. E. J. (2007). Prenatal testosterone exposure permanently masculinizes anogenital distance, nipple development, and reproductive tract morphology in female Sprague-Dawley rats. Toxicological Sciences : An Official Journal of the Society of Toxicology, 96(2), 335–345. https://doi.org/10.1093/toxsci/kfm002
Inawaka, K., Kishimoto, N., Higuchi, H., & Kawamura, S. (2010). Maternal exposure to procymidone has no effects on fetal external genitalia development in male rabbit fetuses in a modified developmental toxicity study. Journal of Toxicological Sciences, 35(3), 299–307. https://doi.org/10.2131/jts.35.299
Ipulan, L. A., Raga, D., Suzuki, K., Murashima, A., Matsumaru, D., Cunha, G., & Yamada, G. (2016). Investigation of sexual dimorphisms through mouse models and hormone/hormone-disruptor treatments. Differentiation; Research in Biological Diversity, 91(4–5), 78–89. https://doi.org/10.1016/j.diff.2015.11.001
Juárez, J., Corsi-Cabrera, M., & del Río-Portilla, I. (1995). Effects of prenatal testosterone treatment on sex differences in the EEG activity of the rat. Brain Research, 694(1–2), 21–28. https://doi.org/10.1016/0006-8993(95)00725-6
Judson, R., Houck, K., Paul Friedman, K., Brown, J., Browne, P., Johnston, P. A., Close, D. A., Mansouri, K., & Kleinstreuer, N. (2020). Selecting a minimal set of androgen receptor assays for screening chemicals. Regulatory Toxicology and Pharmacology, 117, 104764. https://doi.org/10.1016/j.yrtph.2020.104764
Kawashima, K., Nakaura, S., Nagao, S., Tanaka, S., & Kuwamura, T. (1975). Quantitative evaluation of virilizing activity of steroids by measuring morphological changes in uro-genital region of rats. Endocrinologia Japonica, 22(5), 439–444. https://doi.org/10.1507/endocrj1954.22.439
Kita DH, Meyer KB, Venturelli AC, Adams R, Machado DL, Morais RN, Swan SH, Gennings C, & Martino-Andrade AJ. (2016). Manipulation of pre and postnatal androgen environments and anogenital distance in rats. Toxicology, 368, 152–161. https://doi.org/10.1016/j.tox.2016.08.021
Kleinstreuer, N. C., Browne, P., Chang, X., Judson, R., Casey, W., Ceger, P., Deisenroth, C., Baker, N., Markey, K., & Thomas, R. S. (2018). Evaluation of androgen assay results using a curated Hershberger database. Reproductive Toxicology, 81, 272–280. https://doi.org/10.1016/j.reprotox.2018.08.017
Liu, C., Xu, X., & Huo, X. (2014). Anogenital distance and its application in environmental health research. Environmental Science and Pollution Research International, 21(8), 5457–5464. https://doi.org/10.1007/s11356-014-2570-z
Luetjens, C. M., & Weinbauer, G. F. (2012). Testosterone: Biosynthesis, transport, metabolism and (non-genomic) actions. In E. Nieschlag, H. M. Behre, & S. Nieschlag (Eds), Testosterone (4th edn, pp. 15–32). Cambridge University Press. https://doi.org/10.1017/CBO9781139003353.003
Matsumoto, T., Takeyama, K., Sato, T., & Kato, S. (2003). Androgen receptor functions from reverse genetic models. The Journal of Steroid Biochemistry and Molecular Biology, 85(2–5), 95–99. https://doi.org/10.1016/s0960-0760(03)00231-0
McCoy, S. J., & Shirley, B. A. (1992). Effects of prenatal administration of testosterone and cortisone on the reproductive system of the female rat. Life Sciences, 50(9), 621–628. https://doi.org/10.1016/0024-3205(92)90248-n
McIntyre BS, Barlow NJ, & Foster PM. (2001). Androgen-mediated development in male rat offspring exposed to flutamide in utero: Permanence and correlation of early postnatal changes in anogenital distance and nipple retention with malformations in androgen-dependent tissues. Toxicological Sciences : An Official Journal of the Society of Toxicology, 62(2), 236–249. (rayyan-423946802). https://doi.org/10.1093/toxsci/62.2.236
Mira-Escolano, M., Mendiola, J., Mínguez-Alarcón, L., Roca, M., Cutillas-Tolín, A., López-Espín, J., & Torres-Cantero, A. (2014). Anogenital distance of women in relation to their mother’s gynaecological characteristics before or during pregnancy. Reproductive Biomedicine Online, 28(2), 209–215. https://doi.org/10.1016/j.rbmo.2013.09.026
Naamneh Elzenaty, R., Du Toit, T., & Flück, C. E. (2022). Basics of androgen synthesis and action. Best Practice & Research Clinical Endocrinology & Metabolism, 36(4), 101665. https://doi.org/10.1016/j.beem.2022.101665
Notini, A. J., Davey, R. A., McManus, J. F., Bate, K. L., & Zajac, J. D. (2005). Genomic actions of the androgen receptor are required for normal male sexual differentiation in a mouse model. Journal of Molecular Endocrinology, 35(3), 547–555. https://doi.org/10.1677/jme.1.01884
OECD. (2001). Test No. 416: Two-Generation Reproduction Toxicity. OECD. https://doi.org/10.1787/9789264070868-en
OECD. (2018). Test No. 414: Prenatal Developmental Toxicity Study. OECD. https://doi.org/10.1787/9789264070820-en
OECD. (2025a). Test No. 421: Reproduction/Developmental Toxicity Screening Test. OECD Publishing. https://doi.org/10.1787/9789264264380-en
OECD. (2025b). Test No. 422: Combined Repeated Dose Toxicity Study with the Reproduction/Developmental Toxicity Screening Test. OECD Publishing. https://doi.org/10.1787/9789264264403-en
OECD. (2025c). Test No. 443: Extended One-Generation Reproductive Toxicity Study. OECD Publishing. https://doi.org/10.1787/9789264185371-en
Ostby J, Kelce WR, Lambright C, Wolf CJ, Mann P, & Gray LE Jr. (1999). The fungicide procymidone alters sexual differentiation in the male rat by acting as an androgen-receptor antagonist in vivo and in vitro.Toxicology and Industrial Health, 15(1), 80–93. https://doi.org/10.1177/074823379901500108
Pan, Z., Zhu, F., & Zhou, K. (2021). A Systematic Review of Anogenital Distance and Gynecological Disorders: Endometriosis and Polycystic Ovary Syndrome. Frontiers in Endocrinology, 12, 696879. https://doi.org/10.3389/fendo.2021.696879
Rhees, R. W., Kirk, B. A., Sephton, S., & Lephart, E. D. (1997). Effects of Prenatal Testosterone on Sexual Behavior, Reproductive Morphology and LH Secretion in the Female Rat. Developmental Neuroscience, 19(5), 430–437. https://doi.org/10.1159/000111240
Salazar-Martinez, E., Romano-Riquer, P., Yanez-Marquez, E., Longnecker, M. P., & Hernandez-Avila, M. (2004). Anogenital distance in human male and female newborns: A descriptive, cross-sectional study. Environmental Health, 3(1), 8. https://doi.org/10.1186/1476-069X-3-8
Sathishkumar, K., Elkins, R., Chinnathambi, V., Gao, H., Hankins, G., & Yallampalli, C. (2011). Prenatal testosterone-induced fetal growth restriction is associated with down-regulation of rat placental amino acid transport. Reproductive Biology and Endocrinology, 9. https://doi.org/10.1186/1477-7827-9-110
Sato, T., Matsumoto, T., Kawano, H., Watanabe, T., Uematsu, Y., Sekine, K., Fukuda, T., Aihara, K., Krust, A., Yamada, T., Nakamichi, Y., Yamamoto, Y., Nakamura, T., Yoshimura, K., Yoshizawa, T., Metzger, D., Chambon, P., & Kato, S. (2004). Brain masculinization requires androgen receptor function. Proceedings of the National Academy of Sciences, 101(6), 1673–1678. https://doi.org/10.1073/pnas.0305303101
Schwartz, C. L., Christiansen, S., Vinggaard, A. M., Axelstad, M., Hass, U., & Svingen, T. (2019). Anogenital distance as a toxicological or clinical marker for fetal androgen action and risk for reproductive disorders. Archives of Toxicology, 93(2), 253–272. https://doi.org/10.1007/s00204-018-2350-5
Sharpe, R. M. (2020). Androgens and the masculinization programming window: Human-rodent differences. Biochemical Society Transactions, 48(4), 1725–1735. https://doi.org/10.1042/BST20200200
Shimamura M, Kodaira K, Kenichi H, Ishimoto Y, Tamura H, & Iguchi T. (2002). Comparison of antiandrogenic activities of vinclozolin and D,L-camphorquinone in androgen receptor gene transcription assay in vitro and mouse in utero exposure assay in vivo. Toxicology, 174(2), 97–107. https://doi.org/10.1016/s0300-483x(02)00044-6
Sutinen, P., Malinen, M., & Palvimo, J. J. (2017). Androgen Receptor. In M. Simoni & I. T. Huhtaniemi (Eds), Endocrinology of the Testis and Male Reproduction (pp. 395–416). Springer International Publishing. https://doi.org/10.1007/978-3-319-44441-3_12
Tehrani, F., Noroozzadeh, M., Zahediasl, S., Piryaei, A., Hashemi, S., & Azizi, F. (2014). The Time of Prenatal Androgen Exposure Affects Development of Polycystic Ovary Syndrome-Like Phenotype in Adulthood in Female Rats. International Journal of Endocrinology and Metabolism, 12(2). https://doi.org/10.5812/ijem.16502
Thankamony, A., Pasterski, V., Ong, K. K., Acerini, C. L., & Hughes, I. A. (2016). Anogenital distance as a marker of androgen exposure in humans. Andrology, 4(4), 616–625. https://doi.org/10.1111/andr.12156
Welsh, M., Saunders, P. T. K., Fisken, M., Scott, H. M., Hutchison, G. R., Smith, L. B., & Sharpe, R. M. (2008). Identification in rats of a programming window for reproductive tract masculinization, disruption of which leads to hypospadias and cryptorchidism. Journal of Clinical Investigation, 118(4), 1479–1490. https://doi.org/10.1172/JCI34241
Welsh, M., Sharpe, R., Walker, M., Smith, L., & Saunders, P. (2009). New Insights into the Role of Androgens in Wolffian Duct Stabilization in Male and Female Rodents. ENDOCRINOLOGY, 150(5), 2472–2480. https://doi.org/10.1210/en.2008-0529
Welsh, M., Suzuki, H., & Yamada, G. (2014). The Masculinization Programming Window. In O. Hiort & S. F. Ahmed (Eds), Endocrine Development (Vol. 27, pp. 17–27). S. Karger AG. https://doi.org/10.1159/000363609
Wilson, V. S., Lambright, C., Ostby, J., & Gray, L. E. J. (2002). In vitro and in vivo effects of 17beta-trenbolone: A feedlot effluent contaminant. Toxicological Sciences : An Official Journal of the Society of Toxicology, 70(2), 202–211. https://doi.org/10.1093/toxsci/70.2.202
Wise, L. D. (2024). Rodent anogenital distance recommendations. Birth Defects Research, 116(6), e2347. https://doi.org/10.1002/bdr2.2347
Wolf, C. J., Hotchkiss, A., Ostby, J. S., LeBlanc, G. A., & Gray, L. E. J. (2002). Effects of prenatal testosterone propionate on the sexual development of male and female rats: A dose-response study. Toxicological Sciences : An Official Journal of the Society of Toxicology, 65(1), 71–86. https://doi.org/10.1093/toxsci/65.1.71
Wolf, C. J., LeBlanc, G. A., & Gray, L. E. J. (2004). Interactive effects of vinclozolin and testosterone propionate on pregnancy and sexual differentiation of the male and female SD rat. Toxicological Sciences : An Official Journal of the Society of Toxicology, 78(1), 135–143. https://doi.org/10.1093/toxsci/kfh018
Wolf CJ, LeBlanc GA, Ostby JS, & Gray LE Jr. (2000). Characterization of the period of sensitivity of fetal male sexual development to vinclozolin. Toxicological Sciences : An Official Journal of the Society of Toxicology, 55(1), 152–161. https://doi.org/10.1093/toxsci/55.1.152
Wu, X.-Y., Li, Z.-L., Wu, C.-Y., Liu, Y.-M., Lin, H., Wang, S.-H., & Xiao, W.-F. (2010). Endocrine Traits of Polycystic Ovary Syndrome in Prenatally Androgenized Female Sprague-Dawley Rats. Endocrine Journal, 57(3), 201–209. https://doi.org/10.1507/endocrj.K09E-205
Yamasaki, K., Noda, S., Muroi, T., Mitoma, H., Takakura, S., & Sakamoto, S. (2005). Effects of in utero and lactational exposure to flutamide in SD rats: Comparison of the effects of administration periods. TOXICOLOGY, 209(1), 47–54. https://doi.org/10.1016/j.tox.2004.12.004
Yeh, S., Tsai, M.-Y., Xu, Q., Mu, X.-M., Lardy, H., Huang, K.-E., Lin, H., Yeh, S.-D., Altuwaijri, S., Zhou, X., Xing, L., Boyce, B. F., Hung, M.-C., Zhang, S., Gan, L., & Chang, C. (2002a). Generation and characterization of androgen receptor knockout (ARKO) mice: An in vivo model for the study of androgen functions in selective tissues. Proceedings of the National Academy of Sciences, 99(21), 13498–13503. https://doi.org/10.1073/pnas.212474399
Yeh, S., Tsai, M.-Y., Xu, Q., Mu, X.-M., Lardy, H., Huang, K.-E., Lin, H., Yeh, S.-D., Altuwaijri, S., Zhou, X., Xing, L., Boyce, B. F., Hung, M.-C., Zhang, S., Gan, L., & Chang, C. (2002b). Generation and characterization of androgen receptor knockout (ARKO) mice: An in vivo model for the study of androgen functions in selective tissues. Proceedings of the National Academy of Sciences of the United States of America, 99(21), 13498–13503. https://doi.org/10.1073/pnas.212474399
Zamani, P., Hemati, Z., Kelishadi, R., Kolahdozan, S., Dianatinasab, M., & Keikha, M. (2023). Association between anogenital distance as a noninvasive index in the diagnosis and prognosis of reproductive disorder: A systematic review. International Journal of Reproductive Biomedicine, 21(8), 599–618. https://doi.org/10.18502/ijrm.v21i8.14016